Benedict2011 - Genome-scale metoblic network of Methanosarcina acetivorans (iMB745) (BioModels BIOMD0000001097): Reactions with no subsystem (part 3 of 3)
Organism: Methanosarcina acetivorans
663 reactions and 578 genes.

448. Thymidine kinase (ATP:thymidine), EC 2.7.1.145, 2.7.1.21
   atp + thymd => adp + dtmp + h  (cytoplasm)
   Genes: MA4433

449. Uridylate kinase (dUMP), EC 2.7.4.13, 2.7.4.4, 2.7.4.9
   atp + dump <=> adp + dudp  (cytoplasm)
   Genes: MA4433

450. Nucleoside-diphosphate kinase (ATP:dUDP), EC 2.7.4.6
   atp + dudp <=> adp + dutp  (cytoplasm)
   Genes: MA1524

451. NTP8, EC 3.6.1.15, 3.6.1.39
   dutp + h2o => dudp + h + pi  (cytoplasm)
   Genes: MA3706

452. NTP6, EC 3.6.1.15
   dctp + h2o => dcdp + h + pi  (cytoplasm)
   Genes: MA3706

453. Thioredoxin reductase (NADPH), EC 1.6.4.5, 1.8.1.9
   h + nadph + trdox <=> nadp + trdrd  (cytoplasm)
   Genes: MA1368

454. L-methionine-R-sulfoxide reductase, EC 1.8.4.14
   metsox-R-L + trdrd => h2o + trdox  (cytoplasm)
   Genes: MA1431

455. Phosphoadenylyl-sulfate reductase (thioredoxin), EC 1.8.4.8
   paps + trdrd => 2 h + pap + so3 + trdox  (cytoplasm)
   Genes: MA2894

456. Ribonucleoside-diphosphate reductase (ADP), EC 1.17.4.1
   adp + trdrd => dadp + h2o + trdox  (cytoplasm)
   Genes: MA1665

457. Adenylate kinase (d form)
   damp + datp <=> 2 dadp  (cytoplasm)
   Genes: MA1096

458. Deoxyadenylate kinase, EC 2.7.4.11, 2.7.4.13, 2.7.4.3
   atp + damp <=> adp + dadp  (cytoplasm)
   Genes: MA1096

459. Nucleoside-diphosphate kinase (ATP:dADP), EC 2.7.4.6
   atp + dadp <=> adp + datp  (cytoplasm)
   Genes: MA1524

460. DATP amine hydrolysis (spontaneous)
   datp + h2o + h => ditp + nh4  (cytoplasm)

461. Nucleoside-diphosphate kinase (ATP dIDP), EC 2.7.4.6
   atp + didp <=> adp + ditp  (cytoplasm)
   Genes: MA1524

462. NTP2
   datp + h2o => dadp + h + pi  (cytoplasm)
   Genes: MA3706

463. Ribonucleoside-diphosphate reductase (GDP), EC 1.17.4.1
   gdp + trdrd => dgdp + h2o + trdox  (cytoplasm)
   Genes: MA1665

464. Nucleoside-diphosphate kinase (ATP:dGDP), EC 2.7.4.6
   atp + dgdp <=> adp + dgtp  (cytoplasm)
   Genes: MA1524

465. Nucleoside triphosphatase  dGTP, EC 3.6.1, 3.6.1.15
   dgtp + h2o => dgdp + h + pi  (cytoplasm)
   Genes: MA3706

466. Nucleoside triphosphate tripolyhydrolase, EC 3.1.5.1
   dgtp + h2o => dgsn + pppi  (cytoplasm)
   Genes: MA0713

467. 5'-nucleotidase (dGMP), EC 3.1.3.5, 3.1.3.89
   dgmp + h2o <=> dgsn + pi  (cytoplasm)
   Genes: MA0104

468. Ribonucleoside-diphosphate reductase (UDP), EC 1.17.4.1
   trdrd + udp => dudp + h2o + trdox  (cytoplasm)
   Genes: MA1665

469. Ribonucleoside triphosphate reductase  ATP, EC 1.17.4.2
   atp + trdrd => datp + h2o + trdox  (cytoplasm)
   Genes: MA0072

470. Ribonucleoside triphosphate reductase  GTP, EC 1.17.4.2
   gtp + trdrd => dgtp + h2o + trdox  (cytoplasm)
   Genes: MA0072

471. Ribonucleoside triphosphate reductase  CTP, EC 1.17.4.2
   ctp + trdrd => dctp + h2o + trdox  (cytoplasm)
   Genes: MA0072

472. Ribonucleoside triphosphate reductase  UTP, EC 1.17.4.2
   trdrd + utp => dutp + h2o + trdox  (cytoplasm)
   Genes: MA0072

473. CTP:N-acylneuraminate cytidylyltransferase
   ctp + glnam <=> glnamcmp + ppi  (cytoplasm)
   Genes: MA3766

474. rna_met
   0.48 atp + 0.42 ctp + 0.5 gtp + 0.6 utp => 2 ppi + rna_met  (cytoplasm)

475. ACP1(FMN), EC 3.1.3.102, 3.1.3.2
   fmn + h2o => pi + ribflv  (cytoplasm)
   Genes: MA2649

476. 5HBZIDS
   ribflv => 5hbzid + unknown_rbfdeg  (cytoplasm)

477. FMN adenylyltransferase, EC 2.7.7.2
   atp + fmn + h => fad + ppi  (cytoplasm)
   Genes: MA1820

478. FMNAT GTP
   fmn + gtp + h => fgd + ppi  (cytoplasm)
   Genes: MA1820

479. Cob(II)yrinate a,c-diamide synthase (glutamine-hydrolysing)
   2 atp + cobya + 2 gln-L + h2o => 2 adp + co2dam + 2 glu-L + h + ppi  (cytoplasm)
   Genes: MA0106 or MA3626

480. Cob(II)yrinic acid a,c-diamide reductase
   2 co2dam + nadh => 2 co1dam + h + nad  (cytoplasm)

481. Cob(I)yrinic acid a,c-diamide adenosyltransferase, EC 2.5.1.17
   atp + co1dam + h => adcobdam + pppi  (cytoplasm)
   Genes: MA2084

482. Imidazole-glycerol-3-phosphate synthase, EC 2.4.2.-, 4.1.3.-, 4.3.2.
   gln-L + prlp => aicar + eig3p + glu-L + h  (cytoplasm)
   Genes: MA0541 and MA0913

483. Imidazoleglycerol-phosphate dehydratase, EC 4.2.1.19
   eig3p => h2o + imacp  (cytoplasm)
   Genes: MA0219

484. GLUDyi
   akg + h + nadph + nh4 => glu-L + h2o + nadp  (cytoplasm)
   Genes: MA3169

485. Succinate-semialdehyde dehydrogenase (NAD), EC 1.2.1.16, 1.2.1.24
   h2o + nad + sucsal => 2 h + nadh + succ  (cytoplasm)
   Genes: MA0705 or MA1355

486. O-succinylhomoserine lyase (H2S), EC 2.5.1.-, 2.5.1.48
   h2s + suchms <=> h + hcys-L + succ  (cytoplasm)
   Genes: MA2715

487. 5 methyltetrahydropteroyltriglutamate homocysteine S methyltransferase, EC 2.1.1.14
   hcys-L + mhpglu => hpglu + met-L  (cytoplasm)
   Genes: MA0053 or MA0054 or MA3549

488. Methionine g lyase, EC 4.4.1.11
   h2o + met-L => 2obut + ch4s + nh4  (cytoplasm)
   Genes: MA2532

489. Methionyl-tRNA synthetase, EC 6.1.1.10
   atp + met-L + trnamet => amp + mettrna + ppi  (cytoplasm)
   Genes: MA4046

490. Succinate-semialdehyde dehydrogenase (NADP), EC 1.2.1.16, 1.2.1.79
   h2o + nadp + sucsal => 2 h + nadph + succ  (cytoplasm)
   Genes: MA0705 or MA1355

491. PRE2DC
   dscl + 2 h => 2 co2 + ddcdscl  (cytoplasm)

492. PHEMES
   ddcdscl + fe2 + 3 nad => 2 ac + 2 co2 + 4 h + 3 nadh + pheme  (cytoplasm)

493. Sirohydrochlorin cobaltochelatase, EC 4.99.1.3
   cobalt2 + dscl => copre2 + 3 h  (cytoplasm)
   Genes: MA3631

494. Sirohydrochlorin dehydrogenase (NAD), EC 1.3.1.76
   dscl + nad <=> nadh + scl  (cytoplasm)
   Genes: MA0576

495. Sirohydrochlorin ferrochelatase, EC 4.99.1.4
   fe2 + scl <=> 4 h + sheme  (cytoplasm)
   Genes: MA0576

496. Precorrin-3B C17-methyltransferase, EC 2.1.1.131
   amet + copre3 => ahcys + copre4  (cytoplasm)
   Genes: MA4259

497. Precorrin-4 C11-methyltransferase, EC 2.1.1.133
   amet + copre4 => ahcys + copre5 + h  (cytoplasm)
   Genes: MA4261

498. Precorrin-5 C1-methyltransferase, EC 2.1.1.-
   amet + copre5 + h2o => acald + ahcys + copre6 + 2 h  (cytoplasm)
   Genes: MA0521

499. Precorrin-6A reductase, EC 1.3.1.54
   copre6 + 2 h + nadph => codhpre6 + nadp  (cytoplasm)

500. Precorrin-6Y C5,15-methyltransferase (decarboxylating), EC 2.1.1.132
   2 amet + codhpre6 => 2 ahcys + co2 + copre8 + 2 h  (cytoplasm)
   Genes: MA0520

501. Precorrin-8X methylmutase, EC 5.4.99.60
   copre8 + h <=> cobya  (cytoplasm)
   Genes: MA4258

502. Diphthine synthase, EC 2.1.1.98
   amet + caphis => ahcys + cmaphis + h  (cytoplasm)
   Genes: MA1370

503. Cysteinyl-tRNA synthetase, EC 6.1.1.15, 6.1.1.16
   atp + cys-L + trnacys => amp + cystrna + ppi  (cytoplasm)
   Genes: MA0749

504. Thiazole phosphate synthesis
   atp + cys-L + dxyl5p + tyr-L => 4hba + 4mpetz + ala-L + amp + co2 + h2o + h + ppi  (cytoplasm)
   Genes: (MA0236 or MA2718 or MA3264) and MA0255 and MA1466

505. Alanyl-tRNA synthetase, EC 6.1.1.7
   ala-L + atp + trnaala => alatrna + amp + ppi  (cytoplasm)
   Genes: MA0194

506. Seryl-tRNA synthetase, EC 6.1.1.11
   atp + ser-L + trnaser => amp + ppi + sertrna  (cytoplasm)
   Genes: MA4048

507. Tryptophan synthase (indoleglycerol phosphate), EC 4.2.1.20
   3ig3p + ser-L => g3p + h2o + trp-L  (cytoplasm)
   Genes: MA2990 and (MA2991 or MA3198)

508. GGDPRED
   ggdp + 3 h + 3 nadph => 3 nadp + phydp  (cytoplasm)
   Genes: MA1484

509. GGGPS
   ggdp + glyc1p => gggp + ppi  (cytoplasm)
   Genes: MA3969

510. CODH3
   co + coa + mh4spt => accoa + h4spt  (cytoplasm)
   Genes: (MA1012 or MA3864) and (MA1014 or MA3862) and (MA1015 or MA3861)

511. Aconitase (half-reaction A, Citrate hydro-lyase), EC 4.2.1.3
   cit <=> acon-C + h2o  (cytoplasm)
   Genes: MA0250

512. Aconitase (half-reaction B, Isocitrate hydro-lyase), EC 4.2.1.3
   icit <=> acon-C + h2o  (cytoplasm)
   Genes: MA0250

513. Adenylate kinase, EC 2.7.4.3
   amp + atp <=> 2 adp  (cytoplasm)
   Genes: MA1096

514. Adentylate kinase (GTP), EC 2.7.4.10, 2.7.4.4
   amp + gtp <=> adp + gdp  (cytoplasm)
   Genes: MA1096

515. Adenylate cyclase, EC 4.6.1.1
   atp => camp + ppi  (cytoplasm)
   Genes: MA4044

516. ADPribose diphosphatase, EC 3.6.1.13
   adprib + h2o => amp + 2 h + r5p  (cytoplasm)
   Genes: MA0113

517. Ribose-5-phosphate isomerase, EC 5.3.1.6
   r5p <=> ru5p-D  (cytoplasm)
   Genes: MA1683

518. 3,4-Dihydroxy-2-butanone-4-phosphate synthase, EC 4.1.99.12
   ru5p-D => db4p + for + h  (cytoplasm)
   Genes: MA0548

519. Riboflavin synthase, EC 2.5.1.78, 2.5.1.9
   4r5au + db4p <=> dmlz + 2 h2o + pi  (cytoplasm)
   Genes: MA1817 and MA1818

520. Riboflavin synthase, EC 2.5.1.9
   2 dmlz => 4r5au + ribflv  (cytoplasm)
   Genes: MA1817 and MA1818

521. Ribulose-5-P Synthetase
   fald + ru5p-D <=> ah6p-D  (cytoplasm)
   Genes: MA4608

522. Arabino-3-hexulose-6-P Isomerase
   ah6p-D <=> f6p  (cytoplasm)
   Genes: MA1384

523. Mannose-6-phosphate isomerase, EC 5.3.1.8
   man6p <=> f6p  (cytoplasm)
   Genes: MA3781

524. PFK adp
   adp + f6p => amp + fdp + h  (cytoplasm)
   Genes: MA3563

525. Fructose-bisphosphatase, EC 3.1.3.11
   fdp + h2o => f6p + pi  (cytoplasm)
   Genes: MA1152

526. Glucose-6-phosphate isomerase, EC 5.3.1.9
   g6p <=> f6p  (cytoplasm)
   Genes: MA0821

527. FBP2
   fdp + h2o => f1p + pi  (cytoplasm)

528. Alkaline phosphatase  Dihydroneopterin, EC 3.1.3.1
   ahdt + 3 h2o => dhnpt + 2 h + 3 pi  (cytoplasm)
   Genes: MA4354

529. DHNPA2
   dhnpt => 6hmhpt + gcald + h  (cytoplasm)

530. 6-hydroxymethyl-dihydropterin pyrophosphokinase, EC 2.7.6.3
   6hmhpt + atp => 6hmhptpp + amp + h  (cytoplasm)

531. ALCD20x
   2ppoh + nad <=> acetone + h + nadh  (cytoplasm)
   Genes: MA2630

532. ALCD20y, EC 1.1.1.80
   2ppoh + nadp <=> acetone + h + nadph  (cytoplasm)
   Genes: MA0403 or MA1901

533. Aldehyde dehydrogenase  formaldehyde  NAD, EC 1.2.1.46
   fald + h2o + nad => for + 2 h + nadh  (cytoplasm)
   Genes: MA0417

534. Aminoacetaldehyde oxidation
   aacald + h2o + nad => gly + 2 h + nadh  (cytoplasm)
   Genes: MA2860

535. Alanyl aminopeptidase (cys-gly), EC 3.4.11.1, 3.4.11.2, 3.4.11.23
   cgly + h2o => cys-L + gly  (cytoplasm)
   Genes: MA1605 or MA2653

536. ATP amine hydrolysis (spontaneous), EC 3.5.4.17, 3.5.4.18
   atp + h2o + h => itp + nh4  (cytoplasm)

537. Adentylate kinase (ITP)
   amp + itp <=> adp + idp  (cytoplasm)
   Genes: MA1096

538. Nucleoside diphosphate kinase  ATPIDP, EC 2.7.4.6
   atp + idp <=> adp + itp  (cytoplasm)
   Genes: MA1524

539. CYTDK3
   cytd + itp => cmp + h + idp  (cytoplasm)
   Genes: MA1104

540. ATP maintenance requirement, EC 3.6.1.15, 3.6.1.3, 3.6.1.5
   atp + h2o => adp + h + pi  (cytoplasm)
   Genes: MA3706

541. Beta-Aminopropion aldehyde NAD+ oxidoreductase
   bamppald + h2o + nad => ala-B + 2 h + nadh  (cytoplasm)
   Genes: MA2860

542. Catalase, EC 1.11.1.21, 1.11.1.6
   2 h2o2 => 2 h2o + o2  (cytoplasm)
   Genes: MA0972

543. CBLAT2
   atp + cbl1hbi + h => adocblhbi + pppi  (cytoplasm)
   Genes: MA2084

544. CBLD
   cbl1 => cbi + unknown_cbl1deg  (cytoplasm)

545. 4 carboxymuconolactone decarboxylase, EC 4.1.1.44
   2c25dho + h => 5odhf2a + co2  (cytoplasm)
   Genes: MA0409 or MA2469

546. Cobaltochelatase, EC 6.6.1.2
   atp + cobalt2 + h2o + hgbam => adp + co2dam + 4 h + pi  (cytoplasm)
   Genes: MA0346 or MA0384 or MA0385 or MA0872

547. CODH2_SIDERXN
   co + h2o => for + h  (cytoplasm)
   Genes: (MA1011 or MA3865) and (MA1016 or MA3860 or MA4399)

548. Cytosine deaminase, EC 3.5.4.1
   csn + h2o + h => nh4 + ura  (cytoplasm)
   Genes: MA2341

549. Dihydroxy-acid dehydratase (2,3-dihydroxy-3-methylbutanoate), EC 4.2.1.9
   23dhmb => 3mob + h2o  (cytoplasm)
   Genes: MA1802 or MA3373

550. Deoxyribokinase, EC 2.7.1.15
   atp + drib => 2dr5p + adp + h  (cytoplasm)
   Genes: MA1373

551. Folate reductase, EC 1.5.1.3
   fol + 2 h + nadph => dhf + nadp  (cytoplasm)

552. GCC
   dhlpro + nad => h + lpro + nadh  (cytoplasm)
   Genes: MA1652

553. Glyoxylate oxidase
   glx + h2o + nad => 2 h + nadh + oxa  (cytoplasm)
   Genes: MA2860

554. Hydroxyacylglutathione hydrolase, EC 3.1.2.6
   h2o + lgt-S => gthrd + h + lac-D  (cytoplasm)
   Genes: MA2320

555. Glutathione oxidoreductase, EC 1.8.1.7
   gthox + h + nadph <=> 2 gthrd + nadp  (cytoplasm)
   Genes: MA1019 or MA4013

556. GTPCHIII
   gtp + 3 h2o => fapy + 2 h + 2 pi  (cytoplasm)

557. FAPH
   fapy + h2o => 25dhpp + for + h  (cytoplasm)

558. DROPPRx
   25dhpp + h + nadh => 25dthpp + nad  (cytoplasm)
   Genes: MA4092

559. 2 5 diamino 6 ribitylamino 4 3H  pyrimidinone 5  phosphate deaminase
   25dthpp + h2o + h => 5aprbu + nh4  (cytoplasm)

560. Pyrimidine phosphatase, EC 3.1.3.-, 3.1.3.104
   5aprbu + h2o => 4r5au + pi  (cytoplasm)

561. 2 5 diamino 6 ribosylamino 4 3H  pyrimidinone 5  phosphate reductase  nadph
   25dhpp + h + nadph => 25dthpp + nadp  (cytoplasm)
   Genes: MA4092

562. GTPCHIV
   gtp + h2o => dhp23cp + for + ppi  (cytoplasm)
   Genes: MA4517

563. DHPCPH
   dhp23cp + h2o => dhpmp + h  (cytoplasm)

564. Dihydroneopterin monophosphate dephosphorylase, EC 3.6.1, 3.6.1.-
   dhpmp + h2o => dhnpt + pi  (cytoplasm)

565. GTP amine hydrolysis (spontaneous)
   gtp + h2o + h => nh4 + xtp  (cytoplasm)

566. Nucleoside triphosphate pyrophosphorylase (xtp), EC 3.6.1.-, 3.6.1.66
   h2o + xtp => h + ppi + xmp  (cytoplasm)
   Genes: MA3706

567. Guanylate cyclase, EC 4.6.1.1, 4.6.1.2
   gtp => 35cgmp + ppi  (cytoplasm)
   Genes: MA4044

568. HCO3 equilibration reaction, EC 4.2.1.1
   co2 + h2o <=> h + hco3  (cytoplasm)
   Genes: MA2536

569. HCO3 equilibration reaction, EC 4.2.1.1
   co2 + h2o <=> h + hco3  (extracellular)
   Genes: MA2536

570. Hydroxyethylthiazole kinase, EC 2.7.1.50
   4mhetz + atp => 4mpetz + adp + h  (cytoplasm)
   Genes: MA2723

571. Hexokinase (D-fructose:ATP), EC 2.7.1.1, 2.7.1.4
   atp + fru => adp + f6p + h  (cytoplasm)
   Genes: MA1840

572. 3 hydroxyisobutyrate dehydrogenase
   3hmp + nad <=> 2mop + h + nadh  (cytoplasm)
   Genes: MA0614

573. 2MOPRED
   2mop + h2o + nad => 2 h + mmal + nadh  (cytoplasm)
   Genes: MA2860

574. Histidinol-phosphatase, EC 3.1.3.15
   h2o + hisp => histd + pi  (cytoplasm)
   Genes: MA0219

575. Histidinol dehydrogenase, EC 1.1.1.23
   h2o + histd + 2 nad => 3 h + his-L + 2 nadh  (cytoplasm)
   Genes: MA3201

576. Hydroxypyruvate reductase (NADH), EC 1.1.1.26, 1.1.1.29, 1.1.1.81
   h + hpyr + nadh => glyc-R + nad  (cytoplasm)
   Genes: MA1334

577. Hydroxypyruvate reductase (NADPH), EC 1.1.1, 1.1.1.79, 1.1.1.81
   h + hpyr + nadph => glyc-R + nadp  (cytoplasm)
   Genes: MA1334

578. Homoserine kinase, EC 2.7.1.39
   atp + hom-L => adp + h + phom  (cytoplasm)

579. Threonine synthase, EC 4.2.3.1
   h2o + phom => pi + thr-L  (cytoplasm)
   Genes: MA1610

580. THRPS
   atp + thr-L => adp + h + thrp  (cytoplasm)

581. THRPD
   h + thrp => applp + co2  (cytoplasm)
   Genes: MA0941

582. Threonyl-tRNA synthetase, EC 6.1.1.3
   atp + thr-L + trnathr => amp + ppi + thrtrna  (cytoplasm)
   Genes: MA2896

583. Isocitrate:NADP+ oxidoreductase (decarboxylating)
   icit + nadp <=> h + nadph + osuc  (cytoplasm)
   Genes: MA4265

584. Oxalosuccinate carboxy-lyase (2-oxoglutarate-forming)
   h + osuc => akg + co2  (cytoplasm)
   Genes: MA4265

585. Isoleucyl-tRNA synthetase, EC 6.1.1.5
   atp + ile-L + trnaile => amp + iletrna + ppi  (cytoplasm)
   Genes: MA2431

586. 3-isopropylmalate dehydrogenase, EC 1.1.1.85
   3c2hmp + nad <=> 3c4mop + h + nadh  (cytoplasm)
   Genes: MA0201 or MA3748

587. 2-Oxo-4-methyl-3-carboxypentanoate decarboxylation, EC 1.1.1.85
   3c4mop + h => 4mop + co2  (cytoplasm)

588. 3-isopropylmalate dehydratase, EC 4.2.1.33
   3c2hmp <=> 2ippm + h2o  (cytoplasm)
   Genes: (MA0202 or MA1223) and (MA1393 or MA0642 or MA4415)

589. Leucyl-tRNA synthetase, EC 6.1.1.4
   atp + leu-L + trnaleu => amp + leutrna + ppi  (cytoplasm)
   Genes: MA1611

590. 5  methylthioadenosine phosphorylase, EC 2.4.2.28
   5mta + pi => 5mdr1p + ade  (cytoplasm)
   Genes: MA1409

591. 5-methylthioribose-1-phosphate isomerase, EC 5.3.1.23
   5mdr1p <=> 5mdru1p  (cytoplasm)
   Genes: MA0076

592. Methylenetetrahydrofolate dehydrogenase  NAD, EC 1.5.1.15
   mlthf + nad <=> h + methf + nadh  (cytoplasm)
   Genes: MA3519

593. Methenyltetrahydrofolate cyclohydrolase, EC 1.5.1.15, 3.5.4.9
   h2o + methf <=> 10fthf  (cytoplasm)
   Genes: MA3519

594. 5,10-methylenetetrahydrofolate reductase (NADH), EC 1.5.1.20
   h + mlthf + nadh => 5mthf + nad  (cytoplasm)
   Genes: MA3514

595. 5 10 methylenetetrahydrofolatereductase  NADPH, EC 1.5.1.20
   h + mlthf + nadph => 5mthf + nadp  (cytoplasm)
   Genes: MA3514

596. NAD diphosphatase, EC 3.6.1.22, 3.6.1.9
   h2o + nad => amp + 2 h + nmn  (cytoplasm)
   Genes: MA1439

597. Nicotinamide-nucleotide adenylyltransferase, EC 2.7.7.1, 2.7.7.18
   atp + h + nmn <=> nad + ppi  (cytoplasm)
   Genes: MA3731

598. Nicotinamide ribonucleotide phosphohydrolase, EC 3.1.3.-, 3.1.3.5
   h2o + nmn => pi + rnam  (cytoplasm)
   Genes: MA0104

599. NAD kinase, EC 2.7.1.23
   atp + nad => adp + h + nadp  (cytoplasm)
   Genes: MA3343

600. Nucleoside-diphosphate kinase (ATP:GDP), EC 2.7.4.6
   atp + gdp <=> adp + gtp  (cytoplasm)
   Genes: MA1524

601. Nucleoside-diphosphate kinase (ATP:UDP), EC 2.7.4.6
   atp + udp <=> adp + utp  (cytoplasm)
   Genes: MA1524

602. CTP synthase  NH3, EC 6.3.4.2
   atp + nh4 + utp => adp + ctp + 2 h + pi  (cytoplasm)
   Genes: MA3279

603. Galactose 1 phosphate uridylyltransferase, EC 2.7.7.10, 2.7.7.64
   gal1p + h + utp <=> ppi + udpgal  (cytoplasm)
   Genes: MA3680

604. GALTNS
   udpgal => galactan + h + udp  (cytoplasm)

605. UDPglucose 4-epimerase, EC 5.1.3.2
   udpg <=> udpgal  (cytoplasm)
   Genes: MA1185 or MA4460 or MA4464

606. UTP-glucose-1-phosphate uridylyltransferase (irreversible), EC 2.7.7.64, 2.7.7.9
   g1p + h + utp <=> ppi + udpg  (cytoplasm)
   Genes: MA4459

607. Glycogen synthase  UDPGlc
   udpg => glycogen + h + udp  (cytoplasm)
   Genes: MA3679

608. Glucan 1 4 alpha glucosidase
   glycogen + h2o => glc-D  (cytoplasm)
   Genes: MA1190 or MA4050

609. GK adp
   adp + glc-D => amp + g6p + h  (cytoplasm)
   Genes: MA3562 or MA3563

610. 1D-myo-inositol-3-phosphate lyase (isomerizing), EC 5.5.1.4
   g6p => mi3p-D  (cytoplasm)
   Genes: MA0075 or MA2253

611. 1D-myo-Inositol 3-phosphate phosphohydrolase, EC 3.1.3.25
   h2o + mi3p-D => inost + pi  (cytoplasm)
   Genes: MA3344

612. Inositol 2-dehydrogenase, EC 1.1.1.18
   inost + nad => 2ins + h + nadh  (cytoplasm)
   Genes: MA4448

613. Phosphoglucomutase, EC 5.4.2.2, 5.4.2.5, 5.4.2.8
   g1p <=> g6p  (cytoplasm)
   Genes: MA0451 or MA2665

614. Glycogen phosphorylase
   glycogen + pi => g1p  (cytoplasm)
   Genes: MA0905 or MA1874 or MA2628

615. UDPGDr
   h2o + 2 nad + udpg <=> 3 h + 2 nadh + udpglcur  (cytoplasm)
   Genes: MA4457

616. PGLCURS
   udpglcur => h + polyglcur + udp  (cytoplasm)

617. Nucleoside-triphosphatase (UTP), EC 3.1.3.2, 3.6.1.15, 3.6.1.39
   h2o + utp => h + pi + udp  (cytoplasm)
   Genes: MA3706

618. 5'-nucleotidase (dCMP), EC 3.1.3.5, 3.1.3.89
   dcmp + h2o => dcyt + pi  (cytoplasm)
   Genes: MA0104

619. 5'-nucleotidase (CMP), EC 3.1.3.5, 3.1.3.91
   cmp + h2o => cytd + pi  (cytoplasm)
   Genes: MA0104

620. ATP:cytidine 5'-phosphotransferase, EC 2.7.1.213, 2.7.1.48
   atp + cytd => adp + cmp + h  (cytoplasm)
   Genes: MA1373

621. 5'-nucleotidase (dAMP), EC 3.1.3.5, 3.1.3.89
   damp + h2o <=> dad-2 + pi  (cytoplasm)
   Genes: MA0104

622. 5'-nucleotidase (AMP), EC 3.1.3.5
   amp + h2o => adn + pi  (cytoplasm)
   Genes: MA0104

623. Nucleoside-triphosphatase (ATP), EC 3.6.1.15, 3.6.1.3, 3.6.1.5
   atp + h2o => adp + h + pi  (cytoplasm)
   Genes: MA3706

624. Nucleoside-triphosphatase (GTP), EC 3.6.1.15, 3.6.1.5, 3.6.5.1
   gtp + h2o => gdp + h + pi  (cytoplasm)
   Genes: MA3706

625. Nitrite Reductase (NADH), EC 1.7.1.15, 1.7.1.4
   5 h + 3 nadh + no2 => 2 h2o + 3 nad + nh4  (cytoplasm)
   Genes: MA0685 or MA3167

626. Nitrite Reductase (NADPH), EC 1.7.1.4
   5 h + 3 nadh + no2 => 2 h2o + 3 nad + nh4  (cytoplasm)
   Genes: MA0685 or MA3167

627. Orotidine-5'-phosphate decarboxylase, EC 4.1.1.23
   h + orot5p => co2 + ump  (cytoplasm)
   Genes: MA0969

628. 5'-nucleotidase (UMP), EC 3.1.3.5
   h2o + ump => pi + uri  (cytoplasm)
   Genes: MA0104

629. UMP kinase, EC 2.7.4.14, 2.7.4.22, 2.7.4.4
   atp + ump <=> adp + udp  (cytoplasm)
   Genes: MA0372

630. Phenylacetate-CoA ligase, EC 6.2.1.30
   atp + coa + pac => amp + phaccoa + ppi  (cytoplasm)
   Genes: MA2244 or MA3853

631. Phenylacetate-CoA ligase (hydroxyphenylacetate), EC 6.2.1.-
   4hphac + atp + coa => amp + hphaccoa + ppi  (cytoplasm)
   Genes: MA2244 or MA3853

632. Phosphoglycolate phosphatase, EC 3.1.3.18
   2pglyc + h2o => glyclt + pi  (cytoplasm)
   Genes: MA3544

633. Phenylalanyl-tRNA synthetase, EC 6.1.1.20
   atp + phe-L + trnaphe => amp + phetrna + ppi  (cytoplasm)
   Genes: MA0171 and MA1956

634. Phosphomannomutase, EC 5.4.2.8
   man6p <=> man1p  (cytoplasm)
   Genes: MA0241 or MA2665

635. Mannose 1 phosphate guanylyltransferase, EC 2.7.7.13
   gtp + h + man1p => gdpmann + ppi  (cytoplasm)
   Genes: MA3140

636. GDP-D-mannose dehydratase, EC 4.2.1.47
   gdpmann => gdpddman + h2o  (cytoplasm)
   Genes: MA1173 or MA1174

637. MAN1PT2r
   gdp + h + man1p => gdpmann + pi  (cytoplasm)
   Genes: MA3781

638. Inorganic diphosphatase, EC 3.6.1.1
   h2o + ppi => h + 2 pi  (cytoplasm)
   Genes: MA2676

639. Propionate kinase, EC 2.7.2.15
   adp + ppap <=> atp + ppa  (cytoplasm)
   Genes: MA3606

640. ACCOAL2r
   atp + coa + ppa <=> adp + pi + ppcoa  (cytoplasm)
   Genes: MA3168 and MA3602

641. Polyphosphate kinase
   atp + ppi => adp + pppi  (cytoplasm)
   Genes: MA0081

642. PPKr
   atp + pi <=> adp + ppi  (cytoplasm)
   Genes: MA0081

643. Phosphoribosylanthranilate isomerase (irreversible), EC 5.3.1.24
   pran <=> 2cpr5p  (cytoplasm)
   Genes: MA2988

644. Indole-3-glycerol-phosphate synthase, EC 4.1.1.48
   2cpr5p + h <=> 3ig3p + co2 + h2o  (cytoplasm)
   Genes: MA2992

645. Phosphoribosyl-ATP pyrophosphatase, EC 3.6.1.31
   h2o + prbatp => h + ppi + prbamp  (cytoplasm)
   Genes: MA1392

646. Phosphoribosyl-AMP cyclohydrolase, EC 3.5.4.19
   h2o + prbamp <=> prfp  (cytoplasm)
   Genes: MA0908

647. PRMICIi
   prfp <=> prlp  (cytoplasm)
   Genes: MA0218 or MA4435

648. Phosphoserine phosphatase (L-serine), EC 3.1.3.3
   h2o + pser-L => pi + ser-L  (cytoplasm)
   Genes: MA0678 or MA4428 or MA4429

649. 6-pyruvoyltetrahydropterin synthase, EC 4.2.3.12
   ahdt => 6pthp + pppi  (cytoplasm)
   Genes: MA0956 or MA4196

650. 4-Aminobutyraldehyde:NAD+ oxidoreductase
   4abutn + h2o + nadp => 4abut + 2 h + nadph  (cytoplasm)
   Genes: MA2860

651. 4-aminobutanal:NAD+ 1-oxidoreductase
   4abutn + h2o + nad => 4abut + 2 h + nadh  (cytoplasm)
   Genes: MA2860

652. AraM
   glyc1p + nadp => dhap + h + nadph  (cytoplasm)
   Genes: MA3686

653. O-phospho-L-serine:tRNA(Cys) ligase (AMP-forming)
   atp + pser-L + trnacys => amp + cystrna(pser) + ppi  (cytoplasm)
   Genes: MA0090

654. Ribokinase, EC 2.7.1.15
   atp + rib-D => adp + h + r5p  (cytoplasm)
   Genes: MA1373

655. Sulfate adenyltransferase, EC 2.7.7.4
   atp + gtp + h2o + so4 => aps + gdp + pi + ppi  (cytoplasm)
   Genes: MA3680

656. Adenylyl-sulfate kinase, EC 2.7.1.25
   aps + atp => adp + h + paps  (cytoplasm)
   Genes: MA4246

657. Shikimate kinase, EC 2.7.1.71
   atp + skm <=> adp + h + skm5p  (cytoplasm)
   Genes: MA1378 or MA3237

658. Superoxide dismutase, EC 1.15.1.1
   2 h + 2 o2- => h2o2 + o2  (cytoplasm)
   Genes: MA2422

659. THRA2i
   athr-L => acald + gly  (cytoplasm)
   Genes: MA3520

660. TMKr
   atp + thm => adp + h + thmmp  (cytoplasm)

661. L-Tyrosine carboxy-lyase, EC 4.1.1.25, 4.1.1.28
   h + tyr-L => co2 + tym  (cytoplasm)
   Genes: MA0006

662. Tyrosyl-tRNA synthetase, EC 6.1.1.1
   atp + trnatyr + tyr-L => amp + ppi + tyrtrna  (cytoplasm)
   Genes: MA0815

663. Valyl-tRNA synthetase, EC 6.1.1.9
   atp + trnaval + val-L => amp + ppi + valtrna  (cytoplasm)
   Genes: MA3052